Reaction: diphosphate (MNXM11) + H(+) (MNXM1) + dUMP (MNXM234) = dUTP (MNXM452) + H2O (WATER)
Mass and charge balanced.
Compounds:
- diphosphate (MNXM11; chebi:33019), HO7P2, charge -3, SMILES [H]OP(=O)([O-])OP(=O)([O-])[O-]
- H(+) (MNXM1; mnx:PROTON), H, charge 1, SMILES [H+]
- dUMP (MNXM234; chebi:246422), C9H11N2O8P, charge -2, SMILES O=C1C=CN([C@H]2C[C@H](O)[C@@H](COP(=O)([O-])[O-])O2)C(=O)N1
- dUTP (MNXM452; chebi:61555), C9H11N2O14P3, charge -4, SMILES O=C1C=CN([C@H]2C[C@H](O)[C@@H](COP(=O)([O-])OP(=O)([O-])OP(=O)([O-])[O-])O2)C(=O)N1
- H2O (WATER; mnx:WATER), H2O, charge 0, SMILES [H]O[H]

The same reaction in each source database:
- BiGG: DUMP C9H11N2O8P + H+ + Diphosphate = DUTP C9H11N2O14P3 + H2O H2O
- BiGG: DUMP C9H11N2O8P + Diphosphate = DUTP C9H11N2O14P3 + H2O H2O
- BiGG: H+ + Diphosphate + DUMP C9H11N2O8P = H2O H2O + DUTP C9H11N2O14P3
- BiGG: DUMP C9H11N2O8P + H+ + Diphosphate = H2O H2O + DUTP C9H11N2O14P3
- KEGG: dUTP + H2O <=> dUMP + Diphosphate
- MetaCyc: dUTP + H2O => H+ + dUMP + diphosphate
- Rhea: dUTP + H2O = dUMP + diphosphate + H(+)
- SABIO-RK: H2O + dUTP = Diphosphate + dUMP
- ModelSEED: H2O + dUTP = PPi + 2 H+ + dUMP
- VMH: Water + dUTP => h + Diphosphate + dUMP
- VMH: Water + dUTP => Diphosphate + h + dUMP

Names: DUTP diphosphatase; DUTP diphosphatase, nuclear; dUTP nucleotidohydrolase; Deoxyuridine-triphosphatase; Desoxyuridine 5'-triphosphatase; Desoxyuridine 5'-triphosphate nucleotidohydrolase; R02100; dUTP diphosphatase; dUTP pyrophosphatase; dUTPase; dUTPdiphosphatase; deoxyuridine 5'-triphosphate nucleotidohydrolase; deoxyuridine-triphosphatase; desoxyuridine 5'-triphosphatase; desoxyuridine 5'-triphosphate nucleotidohydrolase; dutp pyrophosphatase; DUTP-PYROP-RXN.d; rxn276_m; rxn276_v; ATP diphosphatase; nucleotide diphosphatase
EC numbers: 3.6.1.-; 3.6.1.19 (Transferred entry: 3.6.1.9); 3.6.1.23 (dUTP diphosphatase); 3.6.1.8 (ATP diphosphatase); 3.6.1.9 (nucleotide diphosphatase)
Source identifiers: BiGG DUTPDP, BiGG DUTPDP_1, BiGG DUTPDPm, BiGG DUTPDPn, KEGG R02100, MetaCyc DUTP-PYROP-RXN, Rhea 10248, SABIO-RK 365, ModelSEED rxn01519, ModelSEED rxn27844, ModelSEED rxn32248, ModelSEED rxn32257, VMH DUTPDP, VMH DUTPDPm, VMH DUTPDPn
MetaNetX MNXR97822
